TRPM6 (Homo sapiens): relations recorded in Comparative Toxicogenomics Database
Gene-to-gene relations here were derived automatically, often by joining two papers through a shared chemical. They need not mean that one gene acts on the other.

TRPM6 is affected by CGP 52608 [PMID 28238834]; Vitamin E [PMID 19244175]; aflatoxin B1 [PMID 30157460]; amphotericin B [PMID 28534445]; benzo[a]pyrene [PMID 27901495]; bisphenol A [PMID 31601247]; fulvestrant [PMID 31601247]; gadolinium atom [PMID 11988098]; lanthanum atom [PMID 11988098]; methotrexate [PMID 24449571]; pentanal [PMID 26079696]; silicon dioxide [PMID 25895662].
TRPM6 is in a complex with RORA.